SSB1 (SGD:S000002388)
Organism: Saccharomyces cerevisiae S288C
Type: Gene Ontology causal activity model

Annotated activities:
- SSB1 has ATP hydrolysis activity [direct assay: PMID 9860955]
- SSB1 has calmodulin binding [direct assay: PMID 17146552]
- SSB1 acts in regulation of translational fidelity [mutant phenotype: PMID 15456889]
- SSB1 acts in translational frameshifting [mutant phenotype: PMID 16607023]
- SSB1 acts in ribosomal subunit export from nucleus [genetic interaction: PMID 20368619]
- SSB1 acts in protein import into mitochondrial matrix [genetic interaction: PMID 42538864]
- SSB1 acts in cytoplasmic translation [mutant phenotype, physical interaction: PMID 1394434]
- SSB1 acts in 'de novo' cotranslational protein folding [direct assay: PMID 9670014]
- SSB1 acts in translational termination [mutant phenotype: PMID 17483428]
- SSB1 acts in rRNA processing [genetic interaction: PMID 20368619]
- SSB1 has obsolete unfolded protein binding [direct assay: PMID 9670014]
Other statements:
- SSB1 (located in cytoplasm) [direct assay: PMID 19502427]
- SSB1 (located in plasma membrane) [high throughput direct assay: PMID 16622836]